L-methionine biosynthesis via de novo pathway in Saccharolobus islandicus (strain Y.N.15.51 / Yellowstone #2) (Sulfolobus islandicus)

Class: Amino-acid biosynthesis

Member: Methionine synthase, gene metE (YN1551_1114), UniProt C3NGG0, EC 2.1.1.-
  Cofactors: Zn(2+)
  Function: Catalyzes the transfer of a methyl group to L-homocysteine resulting in methionine formation. The physiological methyl donor is unknown.
  Evidence for the pathway: by sequence model
